Organism: Yersinia pseudotuberculosis serotype IB (strain PB1/+)

Member: S-adenosylmethionine:tRNA ribosyltransferase-isomerase, gene queA (YPTS_0968), UniProt B2K6S5, EC 2.4.99.17
  7-aminomethyl-7-carbaguanosine(34) in tRNA + S-adenosyl-L-methionine = epoxyqueuosine(34) in tRNA + adenine + L-methionine + 2 H(+) [RHEA:32155]
  Location: Cytoplasm
  Function: Transfers and isomerizes the ribose moiety from AdoMet to the 7-aminomethyl group of 7-deazaguanine (preQ1-tRNA) to give epoxyqueuosine (oQ-tRNA).
  Evidence for the pathway: by sequence model
Member: NADPH-dependent 7-cyano-7-deazaguanine reductase, gene queF (YPTS_3133), UniProt B2JZ44, EC 1.7.1.13
  7-aminomethyl-7-carbaguanine + 2 NADP(+) = 7-cyano-7-carbaguanine + 2 NADPH + 3 H(+) [RHEA:13409]
  Location: Cytoplasm
  Function: Catalyzes the NADPH-dependent reduction of 7-cyano-7-deazaguanine (preQ0) to 7-aminomethyl-7-deazaguanine (preQ1).
  Evidence for the pathway: by sequence model
Member: Queuine tRNA-ribosyltransferase, gene tgt (YPTS_0969), UniProt B2K6S6, EC 2.4.2.29
  7-aminomethyl-7-carbaguanine + guanosine(34) in tRNA = 7-aminomethyl-7-carbaguanosine(34) in tRNA + guanine [RHEA:24104]
  Cofactors: Zn(2+)
  Function: Catalyzes the base-exchange of a guanine (G) residue with the queuine precursor 7-aminomethyl-7-deazaguanine (PreQ1) at position 34 (anticodon wobble position) in tRNAs with GU(N) anticodons (tRNA-Asp, -Asn, -His and -Tyr). Catalysis occurs through a double-displacement mechanism. The nucleophile active site attacks the C1' of nucleotide 34 to detach the guanine base from the RNA, forming a covalent enzyme-RNA intermediate. The proton acceptor active site deprotonates the incoming PreQ1, allowing a nucleophilic attack on the C1' of the ribose to form the product. After dissociation, two additional enzymatic reactions on the tRNA convert PreQ1 to queuine (Q), resulting in the hypermodified nucleoside queuosine (7-(((4,5-cis-dihydroxy-2-cyclopenten-1-yl)amino)methyl)-7-deazaguanosine).
  Evidence for the pathway: by sequence model

Pathway: tRNA-queuosine biosynthesis (trna modification) in Yersinia pseudotuberculosis serotype IB (strain PB1/+).
